S-adenosyl-L-methionine:gibberellin A9 O-methyltransferase
KEGG reaction R10449

Equation:
S-Adenosyl-L-methionine + Gibberellin A9 <=> S-Adenosyl-L-homocysteine + Methyl gibberellin A9

Compounds:
  S-Adenosyl-L-methionine (C00019, C15H22N6O5S)
  S-Adenosyl-L-homocysteine (C00021, C14H20N6O5S)
  Gibberellin A9 (C11863, C19H24O4)
  Methyl gibberellin A9 (C20632, C20H26O4)

Substrate-product pairs:
  S-Adenosyl-L-methionine / S-Adenosyl-L-homocysteine (RC00003)
  Gibberellin A9 / Methyl gibberellin A9 (RC00460)

Enzymes:
  gibberellin A9 O-methyltransferase (EC 2.1.1.275)

Cross-references:
  RHEA: 36122
